Reaction class: C2b-C2b:*-*:C2b+C2b-C2b+C2b; C2b-C2b:*-*:C2b+C2b-C2b+C2b
KEGG reaction class RC02636 (atom-type changes at the reaction centre, the different atoms and the matched atoms)

[Substrate-product pairs]
* 9,9'-dicis-zeta-Carotene / 9,15,9'-tricis-zeta-Carotene

[Reactions]
* 9,15,9'-tricis-zeta-Carotene <=> 9,9'-dicis-zeta-Carotene (R09655)
